Reaction: diphosphate + (+)-epi-alpha-bisabolol = (2E,6E)-farnesyl diphosphate + H2O
Mass and charge balanced.

The same reaction in each source database:
- KEGG: trans,trans-Farnesyl diphosphate + H2O <=> (+)-epi-alpha-Bisabolol + Diphosphate
- MetaCyc: (2E,6E)-farnesyl diphosphate + H2O => (+)-epi-alpha-bisabolol + diphosphate
- Rhea: (2E,6E)-farnesyl diphosphate + H2O = (+)-epi-alpha-bisabolol + diphosphate
- ModelSEED: H2O + Farnesyldiphosphate = PPi + H+ + epi-alpha-bisabolol

Names: (2E,6E)-farnesyl-diphosphate diphosphate-lyase (cyclizing, (+)-epi-alpha-bisabolol-forming); (+)-epi-alpha-bisabolol synthase
EC numbers: 4.2.3.138 ((+)-epi-alpha-bisabolol synthase)
Source identifiers: KEGG R10274, MetaCyc RXN-13764, Rhea 34503, ModelSEED rxn40120
MetaNetX MNXR113631
